Operon: pinR
Species: Escherichia coli K-12 MG1655
Database: RegulonDB 14.5
Location: 1433084-1433674, reverse strand
Promoter sequences: the transcription start is the capital letter

Genes in order:
1. pinR (b1374): Rac prophage; putative site-specific recombinase

Transcription units:
- pinR; repressed by Nac. Weak evidence.
